Acetylserotonin O-methyltransferase (gene ASMT, UniProt P46597, HMDBP00101, locus Xp22.3 or Yp11.3); also called ASMT, Acetylserotonin O-methyltransferase, HIOMT, Hydroxyindole O-methyltransferase

Organism: Homo sapiens
EC: 2.1.1.4
General function: Involved in O-methyltransferase activity
Specific function: Isoform 1 catalyzes the transfer of a methyl group onto N-acetylserotonin, producing melatonin (N-acetyl-5-methoxytryptamine). Isoform 2 and isoform 3 lack enzyme activity.
Domains: Methyltransf_2 (PF00891)

Reactions
reaction R03130 (experimental data)
reaction R04905 (experimental data)

Pathways
melatonin biosynthesis; Tryptophan metabolism (map00380); Tryptophan metabolism (map00380)

Associated metabolites
5-Hydroxyindoleacetic acid; 5-Methoxyindoleacetate; N-Acetylserotonin; S-Adenosylmethionine; S-Adenosylhomocysteine; Melatonin (PMID 180879)

Gene Ontology
Biological process: melatonin biosynthetic process; indolalkylamine biosynthetic process; translation; small molecule metabolic process
Cellular component: cytosol
Function: transferase activity, transferring one-carbon groups; methyltransferase activity; transferase activity; catalytic activity; o-methyltransferase activity
Molecular function: acetylserotonin O-methyltransferase activity; O-methyltransferase activity

References
PMID 14702039, PMID 15489334, PMID 15772651, PMID 7989373, PMID 8397829